GART (phosphoribosylglycinamide formyltransferase, phosphoribosylglycinamide synthetase, phosphoribosylaminoimidazole synthetase)
Signalling relations curated in SPIKE. Organism: Homo sapiens.

- Interacts with: ARF6 (Y2H) [PMID 17145710, 17353931]; IKBKG (Y2H) [PMID 14743216, 17145710]